Transport reactions in Escherichia coli (part 3 of 7)
Subsystem of Escherichia coli str. B substr. BL21(DE3) (BioModels MODEL2408040002), a genome-scale metabolic model of Escherichia coli. It holds 831 reactions and 495 genes.
The model assigns no subsystems; reactions are grouped by the KEGG pathway of their KEGG reaction, so a group may be only a fragment of its pathway.

233. Thymidine transport in via proton symport (periplasm) (THMDt2pp_copy1)
   H+ [periplasm] + Thymidine [periplasm] -> H+ [cytosol] + Thymidine [cytosol]
   Genes: nupG [ECD_02794] or nupC [ECD_02302]

234. Cobinamide transport via ABC system (uptake, periplasm) (CBIuabcpp), EC 3.6.3.33
   ATP [cytosol] + Cobinamide [periplasm] + H2O [cytosol] -> ADP [cytosol] + Cobinamide [cytosol] + H+ [cytosol] + Phosphate [cytosol]
   Genes: btuF [ECD_00157] and btuC [ECD_01680] and btuD [ECD_01678]

235. D-methionine transport via diffusion (extracellular to periplasm) (METDtex)
   D-Methionine [extracellular space] <-> D-Methionine [periplasm]
   Genes: ompN [ECD_01348] or phoE [ECD_00238] or ompF [ECD_00933] or ompC [ECD_02142]

236. D-methionine transport via ABC system (periplasm) (METDabcpp)
   ATP [cytosol] + H2O [cytosol] + D-Methionine [periplasm] -> ADP [cytosol] + H+ [cytosol] + D-Methionine [cytosol] + Phosphate [cytosol]
   Genes: metN [ECD_00198] and metI [ECD_00197] and metQ [ECD_00196]

237. L-methionine transport via diffusion (extracellular to periplasm) (METtex)
   L-Methionine [extracellular space] <-> L-Methionine [periplasm]
   Genes: ompN [ECD_01348] or phoE [ECD_00238] or ompF [ECD_00933] or ompC [ECD_02142]

238. L-methionine transport via ABC system (periplasm) (METabcpp)
   ATP [cytosol] + H2O [cytosol] + L-Methionine [periplasm] -> ADP [cytosol] + H+ [cytosol] + L-Methionine [cytosol] + Phosphate [cytosol]
   Genes: metQ [ECD_00196] and metI [ECD_00197] and metN [ECD_00198]

239. L-methionine tranport out via proton antiport (periplasm) (METt3pp)
   H+ [periplasm] + L-Methionine [cytosol] -> H+ [cytosol] + L-Methionine [periplasm]
   Genes: leuE [ECD_01768] or yjeH [ECD_04011]

240. Mannitol transport via diffusion (extracellular to periplasm) (MNLtex)
   D-Mannitol [extracellular space] <-> D-Mannitol [periplasm]
   Genes: phoE [ECD_00238] or ompN [ECD_01348] or ompC [ECD_02142] or ompF [ECD_00933]

241. Mannitol transport via PEP:Pyr PTS (periplasm) (MNLptspp)
   D-Mannitol [periplasm] + Phosphoenolpyruvate [cytosol] -> D-Mannitol 1-phosphate [cytosol] + Pyruvate [cytosol]
   Genes: (cmtA [ECD_02763] and ptsH [ECD_02315] and cmtB [ECD_02764] and ptsI [ECD_02316]) or (mtlA [ECD_03454] and ptsH [ECD_02315] and ptsI [ECD_02316]) or (srlE [ECD_02553] and srlB [ECD_02554] and ptsH [ECD_02315] and srlA [ECD_02552] and ptsI [ECD_02316])

242. Sodium transport via diffusion (extracellular to periplasm) (NAtex)
   Sodium [extracellular space] <-> Sodium [periplasm]
   Genes: ompN [ECD_01348] or phoE [ECD_00238] or ompF [ECD_00933] or ompC [ECD_02142]

243. Nicotinic acid transport via diffusion (extracellular to periplasm) (NACtex)
   Nicotinate [extracellular space] <-> Nicotinate [periplasm]
   Genes: ompN [ECD_01348] or phoE [ECD_00238] or ompF [ECD_00933] or ompC [ECD_02142]

244. Nicotinic acid uptake (periplasm) (NACtpp)
   Nicotinate [periplasm] -> Nicotinate [cytosol]

245. Ammonia transport via diffusion (extracellular to periplasm) (NH4tex)
   Ammonium [extracellular space] <-> Ammonium [periplasm]
   Genes: phoE [ECD_00238] or ompN [ECD_01348] or ompC [ECD_02142] or ompF [ECD_00933]

246. Butyrate transport via diffusion (extracellular to periplasm) (BUTtex)
   Butyrate (n-C4:0) [extracellular space] <-> Butyrate (n-C4:0) [periplasm]
   Genes: ompN [ECD_01348] or phoE [ECD_00238] or ompF [ECD_00933] or ompC [ECD_02142]

247. Butyrate transport via proton symport, reversible (periplasm) (BUTt2rpp)
   Butyrate (n-C4:0) [periplasm] + H+ [periplasm] <-> Butyrate (n-C4:0) [cytosol] + H+ [cytosol]
   Genes: atoE [ECD_02150]

248. Choline transport via diffusion (extracellular to periplasm) (CHLtex)
   Choline [extracellular space] <-> Choline [periplasm]
   Genes: ompN [ECD_01348] or phoE [ECD_00238] or ompF [ECD_00933] or ompC [ECD_02142]

249. Choline transport via ABC system (periplasm) (CHLabcpp)
   ATP [cytosol] + Choline [periplasm] + H2O [cytosol] -> ADP [cytosol] + Choline [cytosol] + H+ [cytosol] + Phosphate [cytosol]
   Genes: osmF [ECD_02061] and yehX [ECD_02059] and yehW [ECD_02058] and yehY [ECD_02060]

250. Choline transport via proton antiport (periplasm) (CHLt3pp)
   Choline [cytosol] + H+ [periplasm] -> Choline [periplasm] + H+ [cytosol]
   Genes: emrE [ECD_00493]

251. Choline transport via proton symport (periplasm) (CHLt2pp)
   Choline [periplasm] + H+ [periplasm] -> Choline [cytosol] + H+ [cytosol]
   Genes: betT [ECD_00270] or yeaV [ECD_01771]

252. CO2 transport via diffusion (extracellular to periplasm) (CO2tex)
   CO2 [extracellular space] <-> CO2 [periplasm]
   Genes: ompN [ECD_01348] or phoE [ECD_00238] or ompF [ECD_00933] or ompC [ECD_02142]

253. L-carnitine transport via diffusion (extracellular to periplasm) (CRNtex)
   L-Carnitine [extracellular space] <-> L-Carnitine [periplasm]
   Genes: ompN [ECD_01348] or phoE [ECD_00238] or ompF [ECD_00933] or ompC [ECD_02142]

254. Carnitine/butyrobetaine antiporter (periplasm) (CRNt7pp)
   L-Carnitine [periplasm] + Gamma-butyrobetaine [cytosol] -> L-Carnitine [cytosol] + Gamma-butyrobetaine [periplasm]
   Genes: caiT [ECD_00044]

255. L-carnitine outward transport (H+ antiport) (CRNt2rpp)
   L-Carnitine [periplasm] + H+ [periplasm] <-> L-Carnitine [cytosol] + H+ [cytosol]
   Genes: proP [ECD_03982]

256. L-carnitine/D-carnitine antiporter (periplasm) (CRNt8pp)
   D-Carnitine [cytosol] + L-Carnitine [periplasm] -> D-Carnitine [periplasm] + L-Carnitine [cytosol]
   Genes: caiT [ECD_00044]

257. D-carnitine outward transport (H+ antiport) (CRNDt2rpp)
   D-Carnitine [periplasm] + H+ [periplasm] <-> D-Carnitine [cytosol] + H+ [cytosol]
   Genes: proP [ECD_03982]

258. D-carnitine transport via ABC system (periplasm) (CRNDabcpp)
   ATP [cytosol] + D-Carnitine [periplasm] + H2O [cytosol] -> ADP [cytosol] + D-Carnitine [cytosol] + H+ [cytosol] + Phosphate [cytosol]
   Genes: proV [ECD_02533] and proX [ECD_02535] and proW [ECD_02534]

259. D-carnitine transport via diffusion (extracellular to periplasm) (CRNDtex)
   D-Carnitine [extracellular space] <-> D-Carnitine [periplasm]
   Genes: phoE [ECD_00238] or ompN [ECD_01348] or ompC [ECD_02142] or ompF [ECD_00933]

260. L-carnitine transport via ABC system (periplasm) (CRNabcpp)
   ATP [cytosol] + L-Carnitine [periplasm] + H2O [cytosol] -> ADP [cytosol] + L-Carnitine [cytosol] + H+ [cytosol] + Phosphate [cytosol]
   Genes: proV [ECD_02533] and proX [ECD_02535] and proW [ECD_02534]

261. Deoxyinosine transport via diffusion (extracellular to periplasm) (DINStex)
   Deoxyinosine [extracellular space] <-> Deoxyinosine [periplasm]
   Genes: ompN [ECD_01348] or phoE [ECD_00238] or ompF [ECD_00933] or ompC [ECD_02142]

262. Deoxyinosine transport in via proton symport (periplasm) (DINSt2pp)
   Deoxyinosine [periplasm] + H+ [periplasm] -> Deoxyinosine [cytosol] + H+ [cytosol]
   Genes: nupG [ECD_02794]

263. Cytosine transport via diffusion (extracellular to periplasm) (CSNtex)
   Cytosine [extracellular space] <-> Cytosine [periplasm]
   Genes: ompN [ECD_01348] or phoE [ECD_00238] or ompF [ECD_00933] or ompC [ECD_02142]

264. Cytosine transport in via proton symport (periplasm) (CSNt2pp)
   Cytosine [periplasm] + H+ [periplasm] -> Cytosine [cytosol] + H+ [cytosol]
   Genes: codB [ECD_00290]

265. Cyanate transport via diffusion (extracellular to periplasm) (CYNTtex)
   Cyanate [extracellular space] <-> Cyanate [periplasm]
   Genes: ompF [ECD_00933] or ompC [ECD_02142] or phoE [ECD_00238] or ompN [ECD_01348]

266. Cyanate transport via proton symport (periplasm) (CYNTt2pp)
   Cyanate [periplasm] + H+ [periplasm] -> Cyanate [cytosol] + H+ [cytosol]
   Genes: cynX [ECD_00295]

267. Cytidine transport via diffusion (extracellular to periplasm) (CYTDtex)
   Cytidine [extracellular space] <-> Cytidine [periplasm]
   Genes: ompN [ECD_01348] or phoE [ECD_00238] or ompF [ECD_00933] or ompC [ECD_02142]

268. Cytidine transport in via proton symport (periplasm) (CYTDt2pp_copy1)
   Cytidine [periplasm] + H+ [periplasm] -> Cytidine [cytosol] + H+ [cytosol]
   Genes: nupC [ECD_02302] or nupG [ECD_02794]

269. Decanoate transport via diffusion (extracellular to periplasm) (DCAtex)
   Decanoate (n-C10:0) [extracellular space] <-> Decanoate (n-C10:0) [periplasm]
   Genes: ompN [ECD_01348] or phoE [ECD_00238] or ompF [ECD_00933] or ompC [ECD_02142]

270. Fatty-acid-CoA ligase (decanoate transport via vectoral Co-A coupling) (FACOAL100t2pp)
   ATP [cytosol] + Coenzyme A [cytosol] + Decanoate (n-C10:0) [periplasm] + H+ [periplasm] -> AMP [cytosol] + Decanoyl-CoA (n-C10:0CoA) [cytosol] + H+ [cytosol] + Diphosphate [cytosol]
   Genes: fadD [ECD_01775] or fadK [ECD_01670]

271. Deoxycytidine transport via diffusion (extracellular to periplasm) (DCYTtex)
   Deoxycytidine [extracellular space] <-> Deoxycytidine [periplasm]
   Genes: tsx [ECD_00359]

272. Deoxycytidine transport in via proton symport (periplasm) (DCYTt2pp)
   Deoxycytidine [periplasm] + H+ [periplasm] -> Deoxycytidine [cytosol] + H+ [cytosol]
   Genes: nupC [ECD_02302] or nupG [ECD_02794]

273. Deoxyguanosine transport via diffusion (extracellular to periplasm) (DGSNtex)
   Deoxyguanosine [extracellular space] <-> Deoxyguanosine [periplasm]
   Genes: ompN [ECD_01348] or phoE [ECD_00238] or ompF [ECD_00933] or ompC [ECD_02142]

274. Deoxyguanosine transport in via proton symport (periplasm) (DGSNt2pp)
   Deoxyguanosine [periplasm] + H+ [periplasm] -> Deoxyguanosine [cytosol] + H+ [cytosol]
   Genes: nupG [ECD_02794]

275. Lactose transport via diffusion (extracellular to periplasm) (LCTStex)
   Lactose [extracellular space] <-> Lactose [periplasm]
   Genes: ompN [ECD_01348] or phoE [ECD_00238] or ompF [ECD_00933] or ompC [ECD_02142]

276. Lactose transport via proton symport (periplasm) (LCTStpp)
   H+ [periplasm] + Lactose [periplasm] -> H+ [cytosol] + Lactose [cytosol]
   Genes: lacY [ECD_00297]

277. Lactose transport via proton aniport (periplasm) (LCTSt3ipp)
   H+ [periplasm] + Lactose [cytosol] -> H+ [cytosol] + Lactose [periplasm]
   Genes: setB [ECD_02099] or ydeA [ECD_01485] or setA [ECD_00072]

278. L-leucine transport via diffusion (extracellular to periplasm) (LEUtex)
   L-Leucine [extracellular space] <-> L-Leucine [periplasm]
   Genes: ompN [ECD_01348] or phoE [ECD_00238] or ompF [ECD_00933] or ompC [ECD_02142]

279. L-leucine transport via ABC system (periplasm) (LEUabcpp)
   ATP [cytosol] + H2O [cytosol] + L-Leucine [periplasm] -> ADP [cytosol] + H+ [cytosol] + L-Leucine [cytosol] + Phosphate [cytosol]
   Genes: (livF [ECD_03303] and livJ [ECD_03309] and livG [ECD_03304] and livH [ECD_03306] and livM [ECD_03305]) or (livH [ECD_03306] and livM [ECD_03305] and livK [ECD_03307] and livG [ECD_03304] and livF [ECD_03303])

280. L-leucine transport out via proton antiport (periplasm) (LEUt3pp)
   H+ [periplasm] + L-Leucine [cytosol] -> H+ [cytosol] + L-Leucine [periplasm]
   Genes: leuE [ECD_01768] or yjeH [ECD_04011]

281. L-leucine reversible transport via proton symport (periplasm) (LEUt2rpp)
   H+ [periplasm] + L-Leucine [periplasm] -> H+ [cytosol] + L-Leucine [cytosol]
   Genes: brnQ [ECD_00349]

282. L-lysine transport via diffusion (extracellular to periplasm) (LYStex)
   L-Lysine [extracellular space] <-> L-Lysine [periplasm]
   Genes: ompN [ECD_01348] or phoE [ECD_00238] or ompF [ECD_00933] or ompC [ECD_02142]

283. Lysine/Cadaverine antiporter (periplasm) (CADVtpp)
   1,5-Diaminopentane [cytosol] + H+ [periplasm] + L-Lysine [periplasm] -> 1,5-Diaminopentane [periplasm] + H+ [cytosol] + L-Lysine [cytosol]
   Genes: cadB [ECD_04003]

284. L-lysine transport out via proton antiport (cytoplasm to periplasm) (LYSt3pp)
   H+ [periplasm] + L-Lysine [cytosol] -> H+ [cytosol] + L-Lysine [periplasm]
   Genes: argO [ECD_02754] or lysO [ECD_00879]

285. L-lysine transport via ABC system (periplasm) (LYSabcpp), EC 3.6.3.21
   ATP [cytosol] + H2O [cytosol] + L-Lysine [periplasm] -> ADP [cytosol] + H+ [cytosol] + L-Lysine [cytosol] + Phosphate [cytosol]
   Genes: argT [ECD_02235] and hisQ [ECD_02233] and hisP [ECD_02231] and hisM [ECD_02232]

286. L-lysine transport in via proton symport (periplasm) (LYSt2pp)
   H+ [periplasm] + L-Lysine [periplasm] -> H+ [cytosol] + L-Lysine [cytosol]
   Genes: lysP [ECD_02085]

287. L-Lyxose transport via diffusion (extracellular to periplasm) (LYXtex)
   L-Lyxose [extracellular space] <-> L-Lyxose [periplasm]
   Genes: ompN [ECD_01348] or phoE [ECD_00238] or ompF [ECD_00933] or ompC [ECD_02142]

288. L-Lyxose transport via proton symport (periplasm) (LYXt2pp)
   H+ [periplasm] + L-Lyxose [periplasm] -> H+ [cytosol] + L-Lyxose [cytosol]
   Genes: rhaT [ECD_03793]

289. D-mannose transport via diffusion (extracellular to periplasm) (MANtex)
   D-Mannose [extracellular space] <-> D-Mannose [periplasm]
   Genes: ompN [ECD_01348] or phoE [ECD_00238] or ompF [ECD_00933] or ompC [ECD_02142]

290. D-mannose transport via PEP:Pyr PTS (periplasm) (MANptspp)
   D-Mannose [periplasm] + Phosphoenolpyruvate [cytosol] -> D-Mannose 6-phosphate [cytosol] + Pyruvate [cytosol]
   Genes: ptsI [ECD_02316] and manY [ECD_01788] and manZ [ECD_01789] and manX [ECD_01787] and ptsH [ECD_02315]

291. Mannose 6-phosphate transport via diffusion (extracellular to periplasm) (MAN6Ptex)
   D-Mannose 6-phosphate [extracellular space] <-> D-Mannose 6-phosphate [periplasm]
   Genes: ompF [ECD_00933] or ompC [ECD_02142] or phoE [ECD_00238] or ompN [ECD_01348]

292. Mannose-6-phosphate transport via phosphate antiport (periplasm) (MAN6Pt6_2pp)
   D-Mannose 6-phosphate [periplasm] + 2 Phosphate [cytosol] -> D-Mannose 6-phosphate [cytosol] + 2 Phosphate [periplasm]
   Genes: uhpT [ECD_03550]

293. Melibiose transport via diffusion (extracellular to periplasm) (MELIBtex)
   Melibiose [extracellular space] <-> Melibiose [periplasm]
   Genes: ompN [ECD_01348] or phoE [ECD_00238] or ompF [ECD_00933] or ompC [ECD_02142]

294. Melibiose transport in via symport (periplasm) (MELIBt2pp)
   H+ [periplasm] + Melibiose [periplasm] -> H+ [cytosol] + Melibiose [cytosol]
   Genes: melB [ECD_03991] or lacY [ECD_00297]

295. Melibiose transport in via antiport (periplasm) (MELIBt3ipp)
   H+ [periplasm] + Melibiose [cytosol] -> H+ [cytosol] + Melibiose [periplasm]
   Genes: ydeA [ECD_01485]

296. Dimethyl sulfoxide transport via diffusion (extracellular to periplasm) (DMSOtex)
   Dimethyl sulfoxide [extracellular space] <-> Dimethyl sulfoxide [periplasm]
   Genes: ompN [ECD_01348] or phoE [ECD_00238] or ompF [ECD_00933] or ompC [ECD_02142]

297. Dimethyl sulfoxide transport via diffusion (periplasm) (DMSOtpp)
   Dimethyl sulfoxide [periplasm] <-> Dimethyl sulfoxide [cytosol]
   Genes: none (spontaneous)

298. Deoxyuridine transport via diffusion (extracellular to periplasm) (DURItex)
   Deoxyuridine [extracellular space] <-> Deoxyuridine [periplasm]
   Genes: tsx [ECD_00359]

299. Deoxyuridine transport in via proton symport (periplasm) (DURIt2pp)
   Deoxyuridine [periplasm] + H+ [periplasm] -> Deoxyuridine [cytosol] + H+ [cytosol]
   Genes: nupC [ECD_02302] or nupG [ECD_02794]

300. D-fructose transport via diffusion (extracellular to periplasm) (FRUtex)
   D-Fructose [extracellular space] <-> D-Fructose [periplasm]
   Genes: ompN [ECD_01348] or phoE [ECD_00238] or ompF [ECD_00933] or ompC [ECD_02142]

301. D-fructose transport via PEP:Pyr PTS (periplasm) (FRUptspp)
   D-Fructose [periplasm] + Phosphoenolpyruvate [cytosol] -> D-Fructose 1-phosphate [cytosol] + Pyruvate [cytosol]
   Genes: fruB [ECD_02098] and ptsH [ECD_02315] and fruA [ECD_02096] and ptsI [ECD_02316]

302. Fructose transport via PEP:Pyr PTS (f6p generating) (periplasm) (FRUpts2pp)
   D-Fructose [periplasm] + Phosphoenolpyruvate [cytosol] -> D-Fructose 6-phosphate [cytosol] + Pyruvate [cytosol]
   Genes: manZ [ECD_01789] and manX [ECD_01787] and manY [ECD_01788] and ptsI [ECD_02316] and ptsH [ECD_02315]

303. L-fucose transport via diffusion (extracellular to periplasm) (FUCtex)
   L-Fucose [extracellular space] <-> L-Fucose [periplasm]
   Genes: ompN [ECD_01348] or phoE [ECD_00238] or ompF [ECD_00933] or ompC [ECD_02142]

304. L-fucose transport via proton symport (periplasm) (FUCtpp)
   L-Fucose [periplasm] + H+ [periplasm] <-> L-Fucose [cytosol] + H+ [cytosol]

305. Fumarate transport via diffusion (extracellular to periplasm) (FUMtex)
   Fumarate [extracellular space] <-> Fumarate [periplasm]
   Genes: ompN [ECD_01348] or phoE [ECD_00238] or ompF [ECD_00933] or ompC [ECD_02142]

306. Fumarate transport via proton symport (2 H) (periplasm) (FUMt2_2pp)
   Fumarate [periplasm] + 2 H+ [periplasm] -> Fumarate [cytosol] + 2 H+ [cytosol]
   Genes: dctA [ECD_03376] Closed in the default model.

307. Fumarate transport via proton symport (3 H) (periplasm) (FUMt2_3pp)
   Fumarate [periplasm] + 3 H+ [periplasm] -> Fumarate [cytosol] + 3 H+ [cytosol]
   Genes: dcuB [ECD_03994] or dcuA [ECD_04008] or dcuC [ECD_00591]

308. Iron (II) transport via diffusion (extracellular to periplasm) (FE2tex)
   Fe2+ [extracellular space] <-> Fe2+ [periplasm]
   Genes: phoE [ECD_00238] or ompN [ECD_01348] or ompC [ECD_02142] or ompF [ECD_00933]

309. Iron (II) transport via ABC system (periplasm) (FE2abcpp)
   ATP [cytosol] + Fe2+ [periplasm] + H2O [cytosol] -> ADP [cytosol] + Fe2+ [cytosol] + H+ [cytosol] + Phosphate [cytosol]
   Genes: feoB [ECD_03261]

310. Iron (Fe+2) transport out via proton antiport (periplasm) (FE2t3pp)
   Fe2+ [cytosol] + H+ [periplasm] -> Fe2+ [periplasm] + H+ [cytosol]
   Genes: fieF [ECD_03800]

311. Iron (II) transport in via proton symport (periplasm) (FE2t2pp)
   Fe2+ [periplasm] + H+ [periplasm] -> Fe2+ [cytosol] + H+ [cytosol]
   Genes: mntH [ECD_02301]

312. Iron (+2) transport in via permease (no H+) (FE2tpp)
   Fe2+ [periplasm] -> Fe2+ [cytosol]
   Genes: zupT [ECD_02912]

313. NMN transport via diffusion (extracellular to periplasm) (NMNtex)
   NMN [extracellular space] <-> NMN [periplasm]
   Genes: ompN [ECD_01348] or phoE [ECD_00238] or ompF [ECD_00933] or ompC [ECD_02142]

314. NMN transport via NMN glycohydrolase (periplasm) (NMNt7pp), EC 3.2.2.14
   H2O [cytosol] + NMN [periplasm] -> H+ [cytosol] + Nicotinamide [cytosol] + Alpha-D-Ribose 5-phosphate [cytosol]

315. NMN permease (periplasm) (NMNPtpp)
   NMN [periplasm] -> NMN [cytosol]
   Genes: pnuC [ECD_00704]

316. GDP transport via diffusion (extracellular to periplasm) (GDPtex)
   GDP [extracellular space] <-> GDP [periplasm]
   Genes: ompC [ECD_02142] or ompF [ECD_00933] or ompN [ECD_01348] or phoE [ECD_00238]

317. Trimethylamine N-oxide transport via diffusion (extracellular to periplasm) (TMAOtex)
   Trimethylamine N-oxide [extracellular space] <-> Trimethylamine N-oxide [periplasm]
   Genes: ompN [ECD_01348] or phoE [ECD_00238] or ompF [ECD_00933] or ompC [ECD_02142]

318. Trehalose transport via diffusion (extracellular to periplasm) (TREtex)
   Trehalose [extracellular space] <-> Trehalose [periplasm]
   Genes: ompN [ECD_01348] or phoE [ECD_00238] or ompF [ECD_00933] or ompC [ECD_02142]

319. Trehalose transport via PEP:Pyr PTS (periplasm) (TREptspp), EC 2.7.1.69
   Phosphoenolpyruvate [cytosol] + Trehalose [periplasm] -> Pyruvate [cytosol] + Alpha,alpha'-Trehalose 6-phosphate [cytosol]
   Genes: ptsI [ECD_02316] and crr [ECD_02317] and treB [ECD_04108] and ptsH [ECD_02315]

320. L-tryptophan transport via diffusion (extracellular to periplasm) (TRPtex)
   L-Tryptophan [extracellular space] <-> L-Tryptophan [periplasm]
   Genes: ompN [ECD_01348] or phoE [ECD_00238] or ompF [ECD_00933] or ompC [ECD_02142]

321. L-tryptophan reversible transport via proton symport (periplasm) (TRPt2rpp)
   H+ [periplasm] + L-Tryptophan [periplasm] <-> H+ [cytosol] + L-Tryptophan [cytosol]
   Genes: tnaB [ECD_03593] or mtr [ECD_03028] or aroP [ECD_00111]

322. L-tryptophan transport out (periplasm) (TRPtipp)
   L-Tryptophan [cytosol] -> L-Tryptophan [periplasm]
   Genes: yddG [ECD_01431]

323. Thiosulfate transport via diffusion (extracellular to periplasm) (TSULtex)
   Thiosulfate [extracellular space] <-> Thiosulfate [periplasm]
   Genes: ompN [ECD_01348] or phoE [ECD_00238] or ompF [ECD_00933] or ompC [ECD_02142]

324. Thiosulfate transport via ABC system (periplasm) (TSULabcpp), EC 3.6.3.25
   ATP [cytosol] + H2O [cytosol] + Thiosulfate [periplasm] -> ADP [cytosol] + H+ [cytosol] + Phosphate [cytosol] + Thiosulfate [cytosol]
   Genes: (cysU [ECD_02324] and cysW [ECD_02323] and cysA [ECD_02322] and sbp [ECD_03802]) or (cysU [ECD_02324] and cysA [ECD_02322] and cysP [ECD_02325] and cysW [ECD_02323])

325. L-tyrosine transport via diffusion (extracellular to periplasm) (TYRtex)
   L-Tyrosine [extracellular space] <-> L-Tyrosine [periplasm]
   Genes: ompN [ECD_01348] or phoE [ECD_00238] or ompF [ECD_00933] or ompC [ECD_02142]

326. L-tyrosine reversible transport via proton symport (periplasm) (TYRt2rpp)
   H+ [periplasm] + L-Tyrosine [periplasm] <-> H+ [cytosol] + L-Tyrosine [cytosol]
   Genes: tyrP [ECD_01875] or aroP [ECD_00111]

327. L-tyrosine transport out (periplasm) (TYRtipp)
   L-Tyrosine [cytosol] -> L-Tyrosine [periplasm]
   Genes: yddG [ECD_01431]

328. Uracil transport via diffusion (extracellular to periplasm) (URAtex)
   Uracil [extracellular space] <-> Uracil [periplasm]
   Genes: ompN [ECD_01348] or phoE [ECD_00238] or ompF [ECD_00933] or ompC [ECD_02142]

329. Uracil transport in via proton symport (periplasm) (URAt2pp)
   H+ [periplasm] + Uracil [periplasm] -> H+ [cytosol] + Uracil [cytosol]
   Genes: uraA [ECD_02389] or rutG [ECD_01009]

330. Uracil export via facillitated diffusion (periplasm) (URAtpp)
   Uracil [cytosol] -> Uracil [periplasm]

331. Urea transport via diffusion (extracellular to periplasm) (UREAtex)
   Urea [extracellular space] <-> Urea [periplasm]
   Genes: ompN [ECD_01348] or phoE [ECD_00238] or ompF [ECD_00933] or ompC [ECD_02142]

332. Urea transport via facilitate diffusion (periplasm) (UREAtpp)
   Urea [periplasm] <-> Urea [cytosol]
   Genes: glpF [ECD_03812]

333. Uridine transport via diffusion (extracellular to periplasm) (URItex)
   Uridine [extracellular space] <-> Uridine [periplasm]
   Genes: tsx [ECD_00359]

334. Uridine transport in via proton symport (periplasm) (URIt2pp_copy1)
   H+ [periplasm] + Uridine [periplasm] -> H+ [cytosol] + Uridine [cytosol]
   Genes: nupG [ECD_02794] or nupC [ECD_02302]

335. L-valine transport via diffusion (extracellular to periplasm) (VALtex)
   L-Valine [extracellular space] <-> L-Valine [periplasm]
   Genes: ompN [ECD_01348] or phoE [ECD_00238] or ompF [ECD_00933] or ompC [ECD_02142]

336. L-valine transport via ABC system (periplasm) (VALabcpp)
   ATP [cytosol] + H2O [cytosol] + L-Valine [periplasm] -> ADP [cytosol] + H+ [cytosol] + Phosphate [cytosol] + L-Valine [cytosol]
   Genes: livG [ECD_03304] and livM [ECD_03305] and livH [ECD_03306] and livJ [ECD_03309] and livF [ECD_03303]

337. L-valine transport out via proton antiport (periplasm) (VALt3pp)
   H+ [periplasm] + L-Valine [cytosol] -> H+ [cytosol] + L-Valine [periplasm]
   Genes: (ygaH [ECD_02538] and ygaZ [ECD_02537]) or yjeH [ECD_04011]

338. L-valine reversible transport via proton symport (periplasm) (VALt2rpp)
   H+ [periplasm] + L-Valine [periplasm] -> H+ [cytosol] + L-Valine [cytosol]
   Genes: brnQ [ECD_00349]

339. Xanthine transport via diffusion (extracellular to periplasm) (XANtex)
   Xanthine [extracellular space] <-> Xanthine [periplasm]
   Genes: ompN [ECD_01348] or phoE [ECD_00238] or ompF [ECD_00933] or ompC [ECD_02142]

340. Xanthine reversible transport (periplasm) (XANtpp)
   Xanthine [periplasm] <-> Xanthine [cytosol]

341. Xanthine transport in via proton symport (periplasm) (XANt2pp)
   H+ [periplasm] + Xanthine [periplasm] -> H+ [cytosol] + Xanthine [cytosol]
   Genes: xanP [ECD_03512] or xanQ [ECD_02715] or uacT [ECD_02720]

342. D-xylose transport via diffusion (extracellular to periplasm) (XYLtex)
   D-Xylose [extracellular space] <-> D-Xylose [periplasm]
   Genes: ompN [ECD_01348] or phoE [ECD_00238] or ompF [ECD_00933] or ompC [ECD_02142]

343. D-xylose transport in via proton symport (periplasm) (XYLt2pp)
   H+ [periplasm] + D-Xylose [periplasm] -> H+ [cytosol] + D-Xylose [cytosol]
   Genes: xylE [ECD_03903]

344. D-xylose transport via ABC system (periplasm) (XYLabcpp)
   ATP [cytosol] + H2O [cytosol] + D-Xylose [periplasm] -> ADP [cytosol] + H+ [cytosol] + Phosphate [cytosol] + D-Xylose [cytosol]
   Genes: ECD_03418 and ECD_03420 Closed in the default model.

345. Lipid A transport via ABC system (periplasm) (LIPAabcpp)
   ATP [cytosol] + H2O [cytosol] + KDO(2)-lipid (A) [cytosol] -> ADP [cytosol] + H+ [cytosol] + KDO(2)-lipid (A) [periplasm] + Phosphate [cytosol]
   Genes: msbA [ECD_00918]

346. Lipid A transport via ABC system (periplasm to extracellular) (LIPAabctex)
   ATP [cytosol] + H2O [cytosol] + KDO(2)-lipid (A) [periplasm] -> ADP [cytosol] + H+ [cytosol] + KDO(2)-lipid (A) [extracellular space] + Phosphate [cytosol]
   Genes: lptD [ECD_00058] and lptB [ECD_03066] and lptF [ECD_04127] and lptG [ECD_04128] and lptC [ECD_03064] and lptA [ECD_03065] and lptE [ECD_00610]

347. Lipid (cold) A transport via ABC system (periplasm) (LIPACabcpp)
   ATP [cytosol] + H2O [cytosol] + Cold adapted KDO(2)-lipid (A) [cytosol] -> ADP [cytosol] + H+ [cytosol] + Cold adapted KDO(2)-lipid (A) [periplasm] + Phosphate [cytosol]
   Genes: msbA [ECD_00918]

348. Cold lipid A transport via ABC system (periplasm to extracellular) (CLIPAabctex)
   ATP [cytosol] + H2O [cytosol] + Cold adapted KDO(2)-lipid (A) [periplasm] -> ADP [cytosol] + H+ [cytosol] + Cold adapted KDO(2)-lipid (A) [extracellular space] + Phosphate [cytosol]
   Genes: lptD [ECD_00058] and lptB [ECD_03066] and lptF [ECD_04127] and lptG [ECD_04128] and lptC [ECD_03064] and lptA [ECD_03065] and lptE [ECD_00610]

349. Aerobactin secretion (to periplasm) (ARBTNtpp)
   Aerobactin minus Fe3 [cytosol] + H+ [periplasm] -> Aerobactin minus Fe3 [periplasm] + H+ [cytosol]

350. Aerobactin secretion (to extracellular) (ARBTNtex)
   Aerobactin minus Fe3 [periplasm] + H+ [periplasm] -> Aerobactin minus Fe3 [extracellular space] + H+ [cytosol]

351. 23cAMP transport via diffusion (extracellular to periplasm) (23CAMPtex)
   2',3'-Cyclic AMP [extracellular space] <-> 2',3'-Cyclic AMP [periplasm]
   Genes: ompN [ECD_01348] or phoE [ECD_00238] or ompF [ECD_00933] or ompC [ECD_02142]

352. 23cCMP transport via diffusion (extracellular to periplasm) (23CCMPtex)
   2',3'-Cyclic CMP [extracellular space] <-> 2',3'-Cyclic CMP [periplasm]
   Genes: ompN [ECD_01348] or phoE [ECD_00238] or ompF [ECD_00933] or ompC [ECD_02142]

353. 23cUMP transport via diffusion (extracellular to periplasm) (23CUMPtex)
   2',3'-Cyclic UMP [extracellular space] <-> 2',3'-Cyclic UMP [periplasm]
   Genes: ompN [ECD_01348] or phoE [ECD_00238] or ompF [ECD_00933] or ompC [ECD_02142]

354. 23cGMP transport via diffusion (extracellular to periplasm) (23CGMPtex)
   2',3'-Cyclic GMP [extracellular space] <-> 2',3'-Cyclic GMP [periplasm]
   Genes: ompN [ECD_01348] or phoE [ECD_00238] or ompF [ECD_00933] or ompC [ECD_02142]

355. 3AMP transport via diffusion (extracellular to periplasm) (3AMPtex)
   3 AMP [extracellular space] <-> 3 AMP [periplasm]
   Genes: ompN [ECD_01348] or phoE [ECD_00238] or ompF [ECD_00933] or ompC [ECD_02142]

356. 3CMP transport via diffusion (extracellular to periplasm) (3CMPtex)
   3 CMP [extracellular space] <-> 3 CMP [periplasm]
   Genes: ompN [ECD_01348] or phoE [ECD_00238] or ompF [ECD_00933] or ompC [ECD_02142]

357. Enterochelin transport (secretion) (FEENTERtpp)
   Enterochelin [cytosol] + H+ [periplasm] -> Enterochelin [periplasm] + H+ [cytosol]
   Genes: entS [ECD_00558]

358. Enterochelin transport (secretion periplasm) (FEENTERtex)
   Enterochelin [periplasm] + H+ [periplasm] -> Enterochelin [extracellular space] + H+ [cytosol]
   Genes: tolC [ECD_02907]

359. Ferroxamine (minus Fe3) secretion (to periplasm) (FEOXAMUtpp)
   Ferroxamine minus Fe(3) [cytosol] + H+ [periplasm] -> Ferroxamine minus Fe(3) [periplasm] + H+ [cytosol]

360. Ferroxamine (minus Fe3) secretion (to extracellular) (FEOXAMUtex)
   Ferroxamine minus Fe(3) [periplasm] + H+ [periplasm] -> Ferroxamine minus Fe(3) [extracellular space] + H+ [cytosol]

361. Ferrichrome (minus Fe) secretion (to periplasm) (FECRMUtpp)
   Ferrichrome minus Fe(III) [cytosol] + H+ [periplasm] -> Ferrichrome minus Fe(III) [periplasm] + H+ [cytosol]

362. Ferrichrome (minus Fe) secretion (to extracellular) (FECRMUtex)
   Ferrichrome minus Fe(III) [periplasm] + H+ [periplasm] -> Ferrichrome minus Fe(III) [extracellular space] + H+ [cytosol]

363. Ethanesulfonate transport via diffusion (extracellular to periplasm) (ETHSO3tex)
   Ethanesulfonate [extracellular space] <-> Ethanesulfonate [periplasm]
   Genes: ompN [ECD_01348] or phoE [ECD_00238] or ompF [ECD_00933] or ompC [ECD_02142]

364. Ethanesulfonate transport via ABC system (periplasm) (ETHSO3abcpp)
   ATP [cytosol] + Ethanesulfonate [periplasm] + H2O [cytosol] -> ADP [cytosol] + Ethanesulfonate [cytosol] + H+ [cytosol] + Phosphate [cytosol]
   Genes: ssuB [ECD_00937] and ssuC [ECD_00938] and ssuA [ECD_00940]